Viral replication
COVID-19 Disease Map. Organism: Homo sapiens.

Author: Marcio Acencio, Luxembourg Centre for Systens Biomedicine, University of Luxembourg Description: Set of pathways encompassing the replication cycle of SARS-CoV-2: attachment, entry, translation, transcription, replication, assembly and release.

Reactions and influences:
1. ACSL3 + Nsp7 [endoplasmic reticulum] => ACSL3:Nsp7 [endoplasmic reticulum] (PMID 32353859)
2. ACSL3 stimulates double membrane vesicle viral factory assembly [double membrane vesicle viral factory] (PMID 41253842, 34702802, 33326472)
3. (+)ss gRNA [epithelial cell] => pp1a [endoplasmic reticulum] (requires Host translation complex [epithelial cell]; PMID 31226023, 27712623)
4. (+)ss gRNA [epithelial cell] => pp1ab [endoplasmic reticulum] (requires Host translation complex [epithelial cell]; PMID 31226023, 27712623)
5. N (+)ss sgmRNA => N [epithelial cell] (requires Host translation complex [epithelial cell])
6. pp1a [endoplasmic reticulum] => Nsp2 [epithelial cell] + Nsp1 [epithelial cell] + pp1a Nsp3-11 [endoplasmic reticulum] (catalysed by pp1a [endoplasmic reticulum]; PMID 15564471)
7. pp1a Nsp3-11 [endoplasmic reticulum] => 2xpp1a Nsp3-11 {N:2} [endoplasmic reticulum] (PMID 21203998)
8. 2xpp1a Nsp3-11 {N:2} [endoplasmic reticulum] => Nsp3-4 [endoplasmic reticulum] + 2xNsp5 {N:2} [endoplasmic reticulum] + pp1a Nsp6-11 [endoplasmic reticulum] (catalysed by 2xpp1a Nsp3-11 {N:2} [endoplasmic reticulum]; PMID 21203998, 15564471)
9. pp1a Nsp6-11 [endoplasmic reticulum] => Nsp7 [epithelial cell] + Nsp8 [epithelial cell] + Nsp9 [epithelial cell] + Nsp10 [epithelial cell] + Nsp11 [epithelial cell] + Nsp6 [endoplasmic reticulum] (catalysed by 2xNsp5 {N:2} [endoplasmic reticulum]; PMID 11907209)
10. Nsp4 [endoplasmic reticulum] + Nsp6 [endoplasmic reticulum] + Nsp3 [endoplasmic reticulum] triggers double membrane vesicle viral factory assembly [double membrane vesicle viral factory] (PMID 23943763, 29128390, 32353859)
11. Nsp16 [epithelial cell] + Nsp15 [epithelial cell] + Nsp14 [epithelial cell] + Nsp13 [epithelial cell] + Nsp12 [epithelial cell] + Nsp9 [epithelial cell] + Nsp8 [epithelial cell] + Nsp7 [epithelial cell] + Nsp3 [endoplasmic reticulum] + Nsp4 [endoplasmic reticulum] + Nsp6 [endoplasmic reticulum] + Nsp10 [epithelial cell] + Nsp2 [epithelial cell] => Replication transcription complex (2xNsp7 {2}:2xNsp8 {4}:2xNsp8 {2}:RTC polymerase complex (Nsp10:Nsp12:Nsp14):Nsp9) [double membrane vesicle viral factory] (PMID 34824452, 11907209, 30632963)
12. (-)ss sgmRNAs (ORF7a (-)ss sgmRNA:E (-)ss sgmRNA:ORF6 (-)ss sgmRNA:ORF8 (-)ss sgmRNA:S (-)ss sgmRNA:N (-)ss sgmRNA:M (-)ss sgmRNA:ORF3a (-)ss sgmRNA:ORF9b (-)ss sgmRNA:ORF14 (-)ss sgmRNA:ORF7b (-)ss sgmRNA) [epithelial cell] => ds sgmRNAs (ORF3a ds sgmRNA:S ds sgmRNA:ORF7a ds sgmRNA:ORF8 ds sgmRNA:ORF6 ds sgmRNA:N ds sgmRNA:ORF7b ds sgmRNA:M ds sgmRNA:E ds sgmRNA:ORF14 ds sgmRNA:ORF9b ds sgmRNA) [double membrane vesicle viral factory] (requires Replication transcription complex (2xNsp7 {2}:2xNsp8 {4}:2xNsp8 {2}:RTC polymerase complex (Nsp10:Nsp12:Nsp14):Nsp9) [double membrane vesicle viral factory]; PMID 32330414, 22438542)
13. (-)ss gRNA [epithelial cell] => ds gRNA [double membrane vesicle viral factory] (requires Replication transcription complex (2xNsp7 {2}:2xNsp8 {4}:2xNsp8 {2}:RTC polymerase complex (Nsp10:Nsp12:Nsp14):Nsp9) [double membrane vesicle viral factory]; PMID 33116300, 22438542)
14. Replication transcription complex (2xNsp7 {2}:2xNsp8 {4}:2xNsp8 {2}:RTC polymerase complex (Nsp10:Nsp12:Nsp14):Nsp9) [double membrane vesicle viral factory] triggers viral replication [double membrane vesicle viral factory] (PMID 32358203)
15. (-)ss gRNA [epithelial cell] => (-)ss sgmRNAs (ORF7a (-)ss sgmRNA:E (-)ss sgmRNA:ORF6 (-)ss sgmRNA:ORF8 (-)ss sgmRNA:S (-)ss sgmRNA:N (-)ss sgmRNA:M (-)ss sgmRNA:ORF3a (-)ss sgmRNA:ORF9b (-)ss sgmRNA:ORF14 (-)ss sgmRNA:ORF7b (-)ss sgmRNA) [epithelial cell] (requires Replication transcription complex (2xNsp7 {2}:2xNsp8 {4}:2xNsp8 {2}:RTC polymerase complex (Nsp10:Nsp12:Nsp14):Nsp9) [double membrane vesicle viral factory]; PMID 8830530, 32330414)
16. Replication transcription complex (2xNsp7 {2}:2xNsp8 {4}:2xNsp8 {2}:RTC polymerase complex (Nsp10:Nsp12:Nsp14):Nsp9) [double membrane vesicle viral factory] + 2xN {oligomer} [epithelial cell] => replication transcription complex:N oligomer (Replication transcription complex (2xNsp7 {2}:2xNsp8 {4}:2xNsp8 {2}:RTC polymerase complex (Nsp14:Nsp10:Nsp12):Nsp9):2xN {oligomer}) [double membrane vesicle viral factory] (PMID 38587193, 28720894)
17. (+)ss gRNA [epithelial cell] => (-)ss gRNA [epithelial cell] (requires Replication transcription complex (2xNsp7 {2}:2xNsp8 {4}:2xNsp8 {2}:RTC polymerase complex (Nsp10:Nsp12:Nsp14):Nsp9) [double membrane vesicle viral factory]; inhibited by remdesivir [epithelial cell], favipiravir [epithelial cell]; PMID 32405421, 32358203, 22438542, 33116300)
18. ds sgmRNAs (ORF3a ds sgmRNA:S ds sgmRNA:ORF7a ds sgmRNA:ORF8 ds sgmRNA:ORF6 ds sgmRNA:N ds sgmRNA:ORF7b ds sgmRNA:M ds sgmRNA:E ds sgmRNA:ORF14 ds sgmRNA:ORF9b ds sgmRNA) [double membrane vesicle viral factory] => (+)ss sgmRNAs (N (+)ss sgmRNA:M (+)ss sgmRNA:E (+)ss sgmRNA:ORF7a (+)ss sgmRNA:S (+)ss sgmRNA:ORF6 (+)ss sgmRNA:ORF3a (+)ss sgmRNA:ORF8 (+)ss sgmRNA:ORF9b (+)ss sgmRNA:ORF14 (+)ss sgmRNA:ORF7b (+)ss sgmRNA) [double membrane vesicle viral factory] + (-)ss sgmRNAs (E (-)ss sgmRNA:ORF8 (-)ss sgmRNA:S (-)ss sgmRNA:N (-)ss sgmRNA:M (-)ss sgmRNA:ORF3a (-)ss sgmRNA:ORF9b (-)ss sgmRNA:ORF14 (-)ss sgmRNA:ORF7b (-)ss sgmRNA:ORF7a (-)ss sgmRNA:ORF6 (-)ss sgmRNA) [double membrane vesicle viral factory]
19. (-)ss sgmRNAs (E (-)ss sgmRNA:ORF8 (-)ss sgmRNA:S (-)ss sgmRNA:N (-)ss sgmRNA:M (-)ss sgmRNA:ORF3a (-)ss sgmRNA:ORF9b (-)ss sgmRNA:ORF14 (-)ss sgmRNA:ORF7b (-)ss sgmRNA:ORF7a (-)ss sgmRNA:ORF6 (-)ss sgmRNA) [double membrane vesicle viral factory] => (degraded)
20. (+)ss sgmRNAs (N (+)ss sgmRNA:M (+)ss sgmRNA:E (+)ss sgmRNA:ORF7a (+)ss sgmRNA:S (+)ss sgmRNA:ORF6 (+)ss sgmRNA:ORF3a (+)ss sgmRNA:ORF8 (+)ss sgmRNA:ORF9b (+)ss sgmRNA:ORF14 (+)ss sgmRNA:ORF7b (+)ss sgmRNA) [double membrane vesicle viral factory] => (+)ss sgmRNAs (ORF7a (+)ss sgmRNA:ORF6 (+)ss sgmRNA:ORF8 (+)ss sgmRNA:ORF9b (+)ss sgmRNA:ORF14 (+)ss sgmRNA:ORF7b (+)ss sgmRNA:ORF3a (+)ss sgmRNA:S (+)ss sgmRNA:E (+)ss sgmRNA:M (+)ss sgmRNA:N (+)ss sgmRNA) [epithelial cell] (stimulated by DMV molecular pore (Nsp3 {N:6}) [double membrane vesicle viral factory])
21. (+)ss sgmRNAs (ORF7a (+)ss sgmRNA:ORF6 (+)ss sgmRNA:ORF8 (+)ss sgmRNA:ORF9b (+)ss sgmRNA:ORF14 (+)ss sgmRNA:ORF7b (+)ss sgmRNA:ORF3a (+)ss sgmRNA:S (+)ss sgmRNA:E (+)ss sgmRNA:M (+)ss sgmRNA:N (+)ss sgmRNA) [epithelial cell] => structural proteins (M:S:ORF7a:ORF6:E:ORF3a:ORF8:ORF9b:ORF14:ORF7b) [rough endoplasmic reticulum] (requires Host translation complex [rough endoplasmic reticulum]; PMID 31226023, 27712623)
22. structural proteins (M:S:ORF7a:ORF6:E:ORF3a:ORF8:ORF9b:ORF14:ORF7b) [rough endoplasmic reticulum] => structural proteins (M:S:ORF7a:ORF6:E:ORF3a:ORF8:ORF9b:ORF14:ORF7b) [endoplasmic reticulum-Golgi intermediate compartment] (PMID 31226023)
23. ds gRNA [double membrane vesicle viral factory] => (+)ss gRNA [double membrane vesicle viral factory] + (-)ss gRNA [double membrane vesicle viral factory] (PMID 33116300)
24. (-)ss gRNA [double membrane vesicle viral factory] => (degraded)
25. (+)ss gRNA [double membrane vesicle viral factory] => (+)ss gRNA [epithelial cell] (stimulated by DMV molecular pore (Nsp3 {N:6}) [double membrane vesicle viral factory]; PMID 32763915, 38036567)
26. (+)ss gRNA [epithelial cell] + replication transcription complex:N oligomer (Replication transcription complex (2xNsp7 {2}:2xNsp8 {4}:2xNsp8 {2}:RTC polymerase complex (Nsp14:Nsp10:Nsp12):Nsp9):2xN {oligomer}) [double membrane vesicle viral factory] => Replication transcription complex (2xNsp7 {2}:2xNsp8 {4}:2xNsp8 {2}:RTC polymerase complex (Nsp10:Nsp12:Nsp14):Nsp9) [double membrane vesicle viral factory] + nucleocapsid (2xN {oligomer}:(+)ss gRNA) [endoplasmic reticulum-Golgi intermediate compartment] (PMID 38587193, 28720894)
27. nucleocapsid (2xN {oligomer}:(+)ss gRNA) [endoplasmic reticulum-Golgi intermediate compartment] => nucleocapsid (2xN {oligomer}:(+)ss gRNA) [SARS-CoV-2 virion] (PMID 31226023)
28. M [SARS-CoV-2 virion] + E [SARS-CoV-2 virion] + 2xS {N:3} [SARS-CoV-2 virion] + ORF7a [SARS-CoV-2 virion] + nucleocapsid (2xN {oligomer}:(+)ss gRNA) [SARS-CoV-2 virion] triggers viral replication [endoplasmic reticulum-Golgi intermediate compartment] (PMID 31226023)
29. Nsp9 [epithelial cell] + MAT2B [epithelial cell] => Nsp9:MAT2B [epithelial cell] (PMID 32353859)
30. NUP62 [nucleus] + Nsp9 [epithelial cell] => Nsp9:NUP62 [epithelial cell] (PMID 34844119, 32353859)
31. NUP214 [nucleus] => NUP214 [epithelial cell] (possibly catalysed by Nsp9 [epithelial cell]; PMID 32645325)
32. ATP [epithelial cell] + H2O [epithelial cell] + L-methionine [epithelial cell] => diphosphate(3−) [double membrane vesicle viral factory] + hydrogenphosphate [double membrane vesicle viral factory] + S-adenosyl-L-methionine [double membrane vesicle viral factory] (catalysed by MAT2A [epithelial cell], MAT1A [epithelial cell]; possibly catalysed by Nsp9:MAT2B [epithelial cell]; inhibited by MAT2B [epithelial cell]; PMID 32811513)
33. S-adenosyl-L-methionine [double membrane vesicle viral factory] + viral capped RNA [double membrane vesicle viral factory] => S-adenosyl-L-homocysteine [double membrane vesicle viral factory] + cap-1 methylated viral mRNA [double membrane vesicle viral factory] (catalysed by Nsp16 [double membrane vesicle viral factory], Nsp14 [double membrane vesicle viral factory], Nsp10 [double membrane vesicle viral factory]; PMID 32811513, 19208801, 36040262)
34. cap-1 methylated viral mRNA [double membrane vesicle viral factory] triggers evasion of the host innate immune response [double membrane vesicle viral factory] (PMID 32811513, 21085181, 21217758)
35. cap-1 methylated viral mRNA [double membrane vesicle viral factory] stimulates RNA-templated viral transcription [double membrane vesicle viral factory] (PMID 32811513)
36. (synthesis) => nuclear pore (NUP98:RAE1:NUP88:NUP214:NUP54:NUP62:NUP58) [nucleus] (inhibited by Nsp9:NUP62 [epithelial cell]; stimulated by NUP214 [nucleus] and NUP62 [nucleus]; PMID 32353859)
37. nuclear pore (NUP98:RAE1:NUP88:NUP214:NUP54:NUP62:NUP58) [nucleus] triggers nuclear transport [nucleus] (PMID 34844119)
38. cargo-receptor (karyopherin/importin) complex (STAT1:STAT2:KPNB1:KPNA1) [epithelial cell] => cargo-receptor (karyopherin/importin) complex (STAT1:STAT2:KPNB1:KPNA1) [nucleus] (transport; requires nuclear pore (NUP98:RAE1:NUP88:NUP214:NUP54:NUP62:NUP58) [nucleus]; inhibited by nuclear pore:ORF6 (NUP54:NUP58:NUP62:RAE1:NUP98 {phosphorylated at S888}:ORF6 {C-terminal}:NUP88:NUP214) [nucleus]; PMID 33097660, 33849972)
39. IFN-stimulated genes mRNA [nucleus] => IFN-stimulated genes mRNA [epithelial cell] (transport; requires mRNA export from nucleus [nucleus], nuclear pore (NUP98:RAE1:NUP88:NUP214:NUP54:NUP62:NUP58) [nucleus]; PMID 33849972)
40. RELA {phosphorylated at S536} [epithelial cell] => RELA {phosphorylated at S536} [nucleus] (requires TNF [epithelial cell], nuclear pore (NUP98:RAE1:NUP88:NUP214:NUP54:NUP62:NUP58) [nucleus], nuclear transport [nucleus], INPDH2:Nsp14 (IMPDH2:Nsp14) [epithelial cell]; PMID 34844119, 36177032)
41. NXT1:NXF1 [nucleus] + nuclear pore (NUP98:RAE1:NUP88:NUP214:NUP54:NUP62:NUP58) [nucleus] => nuclear pore:NXT1:NXF1 (NUP214:NUP88:NUP58:NUP62:NUP54:NXT1:NXF1:RAE1:NUP98) [nucleus] (inhibited by NXF1:Nsp1 [nucleus]; PMID 33547084)
42. ORF6 [epithelial cell] + nuclear pore (NUP98:RAE1:NUP88:NUP214:NUP54:NUP62:NUP58) [nucleus] => nuclear pore:ORF6 (NUP54:NUP58:NUP62:RAE1:NUP98 {phosphorylated at S888}:ORF6 {C-terminal}:NUP88:NUP214) [nucleus] (PMID 33097660)
43. IFN-stimulated genes mRNA [epithelial cell] => ISG proteins [epithelial cell] (catalysed by small ribosomal subunit 40S: ss RNA (40S ribosomal proteins:18S rRNA:ss RNA) [80S ribosome]; PMID 33080218)
44. ISG proteins [epithelial cell] triggers defense response to virus [epithelial cell] (PMID 33097660)
45. defense response to virus [epithelial cell] inhibits viral replication [epithelial cell] (PMID 33097660)
46. IL6 gene [nucleus] => IL6 mRNA [nucleus] (translation; requires RELA {phosphorylated at S536} [nucleus]; PMID 34075374)
47. CXCL8 gene [nucleus] => CXCL8 mRNA [nucleus] (translation; requires RELA {phosphorylated at S536} [nucleus]; PMID 34075374)
48. IL6 mRNA [nucleus] triggers cytokine production involved in inflammatory response [epithelial cell] (PMID 34075374)
49. CXCL8 mRNA [nucleus] triggers cytokine production involved in inflammatory response [epithelial cell] (PMID 34075374)
50. nuclear pore:NXT1:NXF1 (NUP214:NUP88:NUP58:NUP62:NUP54:NXT1:NXF1:RAE1:NUP98) [nucleus] triggers mRNA export from nucleus [nucleus] (PMID 33547084)
51. Nsp8 [epithelial cell] => (degraded) (catalysed by TRIM22 [epithelial cell]; PMID 38275298)
52. Nsp8 [epithelial cell] + MPHOSPH10 => Nsp8:MPHOSPH10 {phosphorylated at S167, phosphorylated at S163, phosphorylated at S171} [epithelial cell] (PMID 32353859)
53. MPHOSPH10 => MPHOSPH10 {phosphorylated at S167, phosphorylated at S163, phosphorylated at S171} (possibly catalysed by Nsp8 [epithelial cell]; PMID 32645325)
54. Nsp3-4 [endoplasmic reticulum] => Nsp3-4 {glycosylated} [endoplasmic reticulum] (PMID 15564471)
55. Nsp3-4 {glycosylated} [endoplasmic reticulum] => Nsp4 [endoplasmic reticulum] + Nsp3 [endoplasmic reticulum] (catalysed by Nsp3-4 {glycosylated} [endoplasmic reticulum]; PMID 15564471)
56. Nsp3-4 {glycosylated} [endoplasmic reticulum] => Nsp3 [endoplasmic reticulum] + Nsp4 [endoplasmic reticulum] (catalysed by Nsp3-4 {glycosylated} [endoplasmic reticulum]; PMID 15564471)
57. Nsp1 [epithelial cell] + 18S rRNA [epithelial cell] => 18S rRNA:Nsp1 [epithelial cell] (PMID 33080218)
58. Nsp1 [epithelial cell] inhibits Host translation [epithelial cell] (PMID 23035226)
59. 18S rRNA [epithelial cell] + 40S ribosomal proteins [epithelial cell] => small ribosomal subunit 40S (40S ribosomal proteins:18S rRNA) [80S ribosome] (inhibited by 18S rRNA:Nsp1 [epithelial cell]; PMID 33080218)
60. small ribosomal subunit 40S (40S ribosomal proteins:18S rRNA) [80S ribosome] triggers translation [epithelial cell] (PMID 33080218)
61. ss RNA [perinuclear region] + small ribosomal subunit 40S (40S ribosomal proteins:18S rRNA) [80S ribosome] => small ribosomal subunit 40S: ss RNA (40S ribosomal proteins:18S rRNA:ss RNA) [80S ribosome] (PMID 33080218)
62. translation [epithelial cell] triggers defense response to virus [epithelial cell] (PMID 33080218)
63. small ribosomal subunit 40S: ss RNA (40S ribosomal proteins:18S rRNA:ss RNA) [80S ribosome] triggers translation [epithelial cell] (PMID 33080218)
64. pp1ab [endoplasmic reticulum] => Nsp2 [epithelial cell] + Nsp1 [epithelial cell] + pp1ab Nsp3-16 [endoplasmic reticulum] (catalysed by pp1ab [endoplasmic reticulum]; PMID 15564471)
65. pp1ab Nsp3-16 [endoplasmic reticulum] => 2xpp1ab Nsp3-16 {N:2} [endoplasmic reticulum] (PMID 21203998)
66. 2xpp1ab Nsp3-16 {N:2} [endoplasmic reticulum] => 2xNsp5 {N:2} [epithelial cell] + Nsp3-4 [endoplasmic reticulum] + pp1ab Nsp6-16 [endoplasmic reticulum] (catalysed by 2xpp1ab Nsp3-16 {N:2} [endoplasmic reticulum]; PMID 21203998, 15564471)
67. pp1ab Nsp6-16 [endoplasmic reticulum] => Nsp12 [epithelial cell] + Nsp13 [epithelial cell] + Nsp9 [epithelial cell] + Nsp8 [epithelial cell] + Nsp7 [epithelial cell] + Nsp6 [endoplasmic reticulum] + Nsp16 [epithelial cell] + Nsp15 [epithelial cell] + Nsp14 [epithelial cell] + Nsp10 [epithelial cell] (catalysed by 2xNsp5 {N:2} [epithelial cell]; PMID 11907209)
68. IMPDH2 [epithelial cell] + Nsp14 [epithelial cell] => INPDH2:Nsp14 (IMPDH2:Nsp14) [epithelial cell] (PMID 36177032, 32353859)
69. ZNF250 [nucleus] + Nsp14 [epithelial cell] => Nsp14:ZNF250 [epithelial cell] (PMID 33082228)
70. INPDH2:Nsp14 (IMPDH2:Nsp14) [epithelial cell] triggers viral replication [epithelial cell] (PMID 36177032)
71. Nsp15 [epithelial cell] inhibits cellular response to exogenous dsRNA [epithelial cell] (PMID 28484023)
72. LARP4B [epithelial cell] + Nsp12 [epithelial cell] => Nsp12:LARP4B [epithelial cell] (PMID 32353859)
73. Nsp12:LARP4B [epithelial cell] may inhibit defense response to virus [epithelial cell] (PMID 33080218)
74. N [epithelial cell] => (degraded)
75. N [epithelial cell] => 2xN {oligomer} [epithelial cell] (PMID 28720894)
76. nucleocapsid ((+)ss gRNA:2xN {oligomer}) [epithelial cell] => N [epithelial cell] + (+)ss gRNA [epithelial cell] (PMID 31226023, 38587193)
77. M => M [SARS-CoV-2 virion] (PMID 31226023)
78. E => E [SARS-CoV-2 virion] (PMID 31226023)
79. S => 2xS {N:3} [SARS-CoV-2 virion] (PMID 31226023)
80. ORF7a => ORF7a [SARS-CoV-2 virion] (PMID 31226023)
81. (synthesis) => viral capped RNA [double membrane vesicle viral factory] (catalysed by Nsp12 [double membrane vesicle viral factory] and Nsp9 [double membrane vesicle viral factory]; PMID 36335936, 35944563, 34352100)
82. 5S rRNA [epithelial cell] + 5.8S rRNA [epithelial cell] + 28S rRNA [epithelial cell] + MPHOSPH10:RACK1 [epithelial cell] => large ribosomal subunit 60S (MPHOSPH10:RACK1:5S rRNA:5.8S rRNA:28S rRNA) [80S ribosome] (PMID 33080218)
83. RACK1 + PABPC1 [epithelial cell] + LARP4B [epithelial cell] => PABPC1:LARP4B:RACK1 [epithelial cell] (PMID 20573744)
84. KPNB1 [epithelial cell] + KPNA1 [epithelial cell] + STAT1:STAT2 [epithelial cell] => cargo-receptor (karyopherin/importin) complex (STAT1:STAT2:KPNB1:KPNA1) [epithelial cell] (requires cargo receptor activity [epithelial cell]; PMID 33097660)
85. LARP4B triggers translation [epithelial cell] (PMID 20573744)
86. EIF4H [perinuclear region] + Nsp9 [perinuclear region] => EIF4H:Nsp9 [perinuclear region] (PMID 32353859)
87. EIF4H [perinuclear region] modulates formation of translation preinitiation complex [perinuclear region]
88. H2O [perinuclear region] + ATP [perinuclear region] + ds RNA [perinuclear region] => hydrogenphosphate [perinuclear region] + H+ [perinuclear region] + ADP [perinuclear region] + ss RNA [perinuclear region] (catalysed by eIF4A (EIF4A1:EIF4A2:EIF4A3) [perinuclear region]; requires ATP-dependent RNA unwinding [perinuclear region]; stimulated by EIF4H [perinuclear region])
89. eIF4A (EIF4A1:EIF4A2:EIF4A3) [perinuclear region] triggers ATP-dependent RNA unwinding [perinuclear region]
90. NUP98 [epithelial cell] => NUP98 {phosphorylated at S888} (possibly catalysed by ORF6 [epithelial cell]; PMID 32645325)
91. RELA [epithelial cell] => RELA {phosphorylated at S536} [epithelial cell] (PMID 33485971)
92. IFN-stimulated genes gene [nucleus] => IFN-stimulated genes mRNA [nucleus] (requires STAT1:STAT2; inhibited by histone:H3:ORF8 (H2BC21:H4C16:H4C14:H3C1:H4C9:H3C15 {acetylated}:ORF8 {acetylated}:H2AC20:H4C1) [nucleus]; PMID 33097660, 36198800)
93. SBNO1 [nucleus] modulates regulation of transcription, DNA-templated [nucleus] (PMID 28401892)
94. SBNO1 [nucleus] + Nsp12 [nucleus] => SBNO1:Nsp12 [nucleus] (PMID 32353859)
95. AATF [nucleus] + Nsp8 [nucleus] => Nsp8:AATF [nucleus] (PMID 32353859)
96. histone {acetylated} [nucleus] => histone [nucleus] (catalysed by class I HDACs (HDAC8:HDAC1:HDAC2:HDAC3) [nucleus]; inhibited by AATF [nucleus]; PMID 9150134, 38162580, 33186461, 8602529)
97. NOL10 [nucleus] + NGDN [nucleus] + AATF [nucleus] => NGDN:NOL10:AATF [nucleus] (PMID 27599843)
98. Nsp8:AATF [nucleus] may activate viral replication [epithelial cell] (PMID 34232065)
99. Nsp8:AATF [nucleus] may inhibit viral replication [epithelial cell] (PMID 32353859)
100. NGDN:NOL10:AATF [nucleus] modulates maturation of SSU-rRNA from tricistronic rRNA transcript [nucleus] (PMID 27599843)
101. histone {acetylated} [nucleus] stimulates transcription by RNA polymerase II [nucleus] (PMID 9710634, 38162580, 33186461)
102. transcription by RNA polymerase II [nucleus] may activate viral RNA genome replication [epithelial cell] (PMID 32880920)
103. ZNF318 [nucleus] modulates regulation of transcription, DNA-templated [nucleus] (PMID 38889716)
104. ZNF318 [nucleus] + Nsp12 [nucleus] => ZNF318:Nsp12 [nucleus] (PMID 32353859)
105. ZNF250 [nucleus] modulates defense response to virus [epithelial cell] (PMID 33082228)
106. ZNF250 [nucleus] modulates regulation of transcription, DNA-templated [nucleus] (PMID 39252517)
107. NOL10 [nucleus] + Nsp8 [nucleus] => NOL10:Nsp8 [nucleus] (PMID 32353859)
108. mRNA [nucleus] + ALYREF [nucleus] => mRNA:ALYREF [nucleus] (transport; requires DDX39B [nucleus]; PMID 33547084)
109. NXF1 [nucleus] + mRNA:ALYREF [nucleus] => NXF1:ALYREF:mRNA [nucleus] (inhibited by NXF1:Nsp1 [nucleus]; PMID 33547084)
110. NXF1:ALYREF:mRNA [nucleus] triggers mRNA export from nucleus [nucleus]
111. E [nucleus] inhibits host cell chromatin organization [nucleus]
112. BRD4 [nucleus] => BRD4 {active} [nucleus] (inhibited by E [nucleus]; PMID 39066826, 35716662, 32353859)
113. BRD2 [nucleus] => BRD2 {active} [nucleus] (modulated by E [nucleus]; inhibited by JQ-1 [nucleus]; PMID 39066826, 33811809, 32353859, 30080437)
114. host cell chromatin organization [nucleus] inhibits post-translational protein modification [nucleus]
115. post-translational protein modification [nucleus] triggers viral replication [epithelial cell]
116. histone (H4C1:H4C16:H4C9:H4C14:H2BC21:H2AC20:H3C15:H3C1) [nucleus] => histone (H2AC20:H3C1:H4C1:H4C16:H4C14:H3C15 {acetylated}:H4C9:H2BC21) [nucleus] (catalysed by BRD4 {active} [nucleus], BRD2 {active} [nucleus]; PMID 27159561, 18406326)
117. CCNT1 [nucleus] => CCNT1 {active} [nucleus] (catalysed by BRD4 {active} [nucleus]; PMID 16109376)
118. CDK9 [nucleus] => CDK9 {active} [nucleus] (catalysed by BRD4 {active} [nucleus]; PMID 29156698, 16109376)
119. histone (H2AC20:H3C1:H4C1:H4C16:H4C14:H3C15 {acetylated}:H4C9:H2BC21) [nucleus] triggers host cell chromatin organization [nucleus] (PMID 18406326)
120. ORF8 [nucleus] + histone (H2AC20:H3C1:H4C1:H4C16:H4C14:H3C15 {acetylated}:H4C9:H2BC21) [nucleus] => histone:H3:ORF8 (H2BC21:H4C16:H4C14:H3C1:H4C9:H3C15 {acetylated}:ORF8 {acetylated}:H2AC20:H4C1) [nucleus] (uncertain step; PMID 37450559, 36198800)
121. histone:H3:ORF8 (H2BC21:H4C16:H4C14:H3C1:H4C9:H3C15 {acetylated}:ORF8 {acetylated}:H2AC20:H4C1) [nucleus] may inhibit host cell chromatin organization [nucleus] (PMID 37450559, 36198800)
122. CCNT1 {active} [nucleus] + CDK9 {active} [nucleus] => CDK9:CCNT1 {active} [nucleus] (inhibited by 7SK RNP complex (LARP7:MEPCE:HEXIM1:HEXIM2) [nucleus]; PMID 18566585)
123. CDK9:CCNT1 {active} [nucleus] triggers transcription by RNA polymerase II [nucleus] (PMID 18566585)
124. TBP [nucleus] => TBP {active} [nucleus] (catalysed by BRD2 {active} [nucleus]; PMID 17111193)
125. TCF12 [nucleus] + Nsp12 [nucleus] => Nsp12:TCF12 [nucleus] (PMID 32353859)
126. TCF12 [nucleus] modulates transcription by RNA polymerase II [nucleus] (PMID 1312219)
127. RNA polymerase II [nucleus] + GTF2F2 [nucleus] => RNA polymerase II:GTF2F2 [nucleus]
128. RNA polymerase II:GTF2F2 [nucleus] triggers transcription by RNA polymerase II [nucleus]
129. H4C16 [nucleus] + H4C1 [nucleus] + H3C15 [nucleus] + H3C1 [nucleus] + H4C9 [nucleus] + H2BC21 [nucleus] + H2AC20 [nucleus] + H4C14 [nucleus] => histone (H4C1:H4C16:H4C9:H4C14:H2BC21:H2AC20:H3C15:H3C1) [nucleus] (PMID 18406326)
130. NXF1 [nucleus] + Nsp1 [nucleus] => NXF1:Nsp1 [nucleus] (PMID 33547084)
131. GTF2F2 [nucleus] + Nsp9 [nucleus] => GTF2F2:Nsp9 [nucleus] (PMID 32353859)
132. NXT1 [nucleus] + NXF1 [nucleus] => NXT1:NXF1 [nucleus] (PMID 33547084)
133. NGDN [nucleus] + Nsp8 [nucleus] => NGDN:Nsp8 [nucleus] (PMID 32353859)
134. ZC3H7A [nucleus] modulates production of miRNAs involved in gene silencing by miRNA [nucleus] (PMID 28431233)
135. ZC3H7A [nucleus] + Nsp12 [nucleus] => ZC3H7A:Nsp12 [nucleus] (PMID 32353859)
136. H4C16 [nucleus] + spliceosomal complex (RNU1-1 mRNA:RNU2-1 mRNA) [nucleus] => spliceosomal complex:Nsp16 (H4C16:RNU2-1 mRNA:RNU1-1 mRNA) [nucleus] (PMID 33080218)
137. spliceosomal complex:Nsp16 (H4C16:RNU2-1 mRNA:RNU1-1 mRNA) [nucleus] inhibits mRNA splicing, via spliceosome [nucleus] (PMID 33080218)
138. pre-mRNA [nucleus] => mRNA [nucleus] (requires mRNA splicing, via spliceosome [nucleus], mRNA splicing, via endonucleolytic cleavage and ligation [nucleus])
139. DDX10 [nucleus] + Nsp8 [nucleus] => DDX10:Nsp8 [nucleus] (PMID 32353859)
140. DDX10 [nucleus] triggers rRNA processing [nucleus]
141. RNU1-1 mRNA [nucleus] + RNU2-1 mRNA [nucleus] + (synthesis) => spliceosomal complex (RNU1-1 mRNA:RNU2-1 mRNA) [nucleus] (PMID 33080218)
142. spliceosomal complex (RNU1-1 mRNA:RNU2-1 mRNA) [nucleus] triggers mRNA splicing, via spliceosome [nucleus] (PMID 33080218)
143. exosome (RNase complex) (non-catalytic subunit (EXOSC3:EXOSC8:EXOSC5:EXOSC2)) [nucleus] modulates RNA binding [nucleus]
144. Nsp8 [nucleus] + exosome (RNase complex) (non-catalytic subunit (EXOSC3:EXOSC8:EXOSC5:EXOSC2)) [nucleus] => exosome (RNase complex):Nsp8 (non-catalytic subunit (EXOSC5:Nsp8:EXOSC3:EXOSC8:EXOSC2)) [nucleus] (PMID 32353859)
145. exosome (RNase complex) (non-catalytic subunit (EXOSC3:EXOSC8:EXOSC5:EXOSC2)) [nucleus] triggers rRNA processing [nucleus]
146. NEK7 [nucleus] + NEK6 [nucleus] + NEK9 [nucleus] => NEKs (NEK9:NEK6 {active}:NEK7 {active}) [nucleus] (PMID 17353931, 26186194, 20873783, 12840024, 12101123, 28514442)
147. NEKs (NEK9:NEK6 {active}:NEK7 {active}) [nucleus] triggers cell cycle [nucleus] (PMID 19941817)
148. CCDC86 {phosphorylated at T3, phosphorylated at S91, phosphorylated at S188} [nucleus] modulates RNA binding [nucleus]
149. CCDC86 {phosphorylated at T3, phosphorylated at S91, phosphorylated at S188} [nucleus] triggers rRNA processing [nucleus] (PMID 35688146)
150. Nsp8 [nucleus] + CCDC86 {phosphorylated at T3, phosphorylated at S91, phosphorylated at S188} [nucleus] => Nsp8:CCDC86 [nucleus] (PMID 32353859)
151. CCDC86 {phosphorylated at T3, phosphorylated at S91, phosphorylated at S188} [nucleus] triggers cell cycle [nucleus] (PMID 36695333)
152. NEK9 {phosphorylated at T333} [nucleus] + Nsp9 [nucleus] => NEK9:Nsp9 [nucleus] (PMID 32353859)
153. NEK9 {phosphorylated at T333} [nucleus] => NEK9 (possibly catalysed by Nsp9 [nucleus]; PMID 32645325)
154. RBM41 [nucleus] + Nsp12 [nucleus] => RBM41:Nsp12 [nucleus] (PMID 32353859)
155. RBM41 [nucleus] modulates mRNA splicing, via spliceosome [nucleus]
156. NEK9 [nucleus] => NEK9 {phosphorylated at T333} [nucleus] (PMID 32645325)
157. MEPCE [nucleus] + LARP7 [nucleus] + Nsp8 [nucleus] => Nsp8:MEPCE:LARP7 {phosphorylated at S337, phosphorylated at S299, phosphorylated at S298, phosphorylated at T338} [nucleus] (PMID 18483487, 32353859, 17643375, 32645325)
158. LARP7 [nucleus] modulates mRNA splicing, via spliceosome [nucleus]
159. MEPCE [nucleus] + LARP7 [nucleus] + HEXIM2 [nucleus] + HEXIM1 [nucleus] => 7SK RNP complex (LARP7:MEPCE:HEXIM1:HEXIM2) [nucleus] (PMID 17643375)

Genes: H4C1, H2BC21, H2AC20, H3C15, H3C1, CDK9, CCNT1, ACSL3, ACSL1, ACSL4, ACSL5, ACSL6, LARP7, MEPCE, HEXIM1, HEXIM2, RBM41, RNU2-1, RNU1-1, ALYREF, NXF1, NXT1, KPNB1, KPNA1, STAT1, STAT2, NUP54, NUP62, NUP58, NUP88, NUP214, NUP98, RAE1, ZNF250, IMPDH2, MPHOSPH10, RACK1, PABPC1, LARP4B, EIF4H, EIF4A1, EIF4A2, EIF4A3, DDX10, NOL10, TCF12, ZC3H7A, NGDN, ZNF318, SBNO1, NEK9, AATF, GTF2F2, NEK6, NEK7, CCDC86, EXOSC3, EXOSC8, EXOSC5, EXOSC2, MAT2B, HDAC8, HDAC1, HDAC2, HDAC3, BRD4, BRD2, TBP, DDX39B, IL6, CXCL8, RELA, TNF, MAT2A, MAT1A, OAS1, MX1, IFIT1, ISG15, TRIM22

Small molecules and drugs: JQ-1, remdesivir, favipiravir, H2O, ATP, hydrogenphosphate, ADP, H+, S-adenosyl-L-methionine, L-methionine, diphosphate(3−), S-adenosyl-L-homocysteine

Outcomes and processes: Host translation, cellular response to exogenous dsRNA, double membrane vesicle viral factory assembly, host cell chromatin organization, post-translational protein modification, viral replication, transcription by RNA polymerase II, mRNA splicing, via spliceosome, mRNA splicing, via endonucleolytic cleavage and ligation, mRNA export from nucleus, cargo receptor activity, defense response to virus, nuclear transport, translation, formation of translation preinitiation complex, ATP-dependent RNA unwinding, rRNA processing, production of miRNAs involved in gene silencing by miRNA, regulation of transcription, DNA-templated, maturation of SSU-rRNA from tricistronic rRNA transcript, viral RNA genome replication, cell cycle, RNA binding, evasion of the host innate immune response, RNA-templated viral transcription, cytokine production involved in inflammatory response